MNXR172556: reaction in the MetaNetX namespace

Reaction: UDP + 2 H(+) + mangiferin = UDP-alpha-D-glucose + norathyriol
Mass and charge balanced.
EC numbers: 2.4.1

The same reaction in each source database:
- SABIO-RK 14724: UDPglucose + Norathyriol = UDP + Mangiferin
